JNK mediates mouse liver injury through a novel Sab (SH3BP5) dependent pathway leading to inactivation of intramitochondrial Src
JNK mediates mouse liver injury through a novel Sab (SH3BP5) dependent pathway leading to inactivation of intramitochondrial Src. Sanda Win, et al. Hepatology. ;63(6):1987-2003. PMC4874901, F8

JNK is initially activated by the MAPK cascade either extrinsically by receptor signaling or intrinsically by organelle stress emanating from mitochondria, ER, or nucleus. Activated JNK translocates to the mitochondria where it binds and phosphorylates Sab on the cytoplasmic side of the outer membrane (OM). This leads to release of inactive SHP1 sequestered by Sab which then is activated by P-Src and mediates inactivation of P-Y419Src, facilitated by the inner membrane (IM) DOK4 platform. Active Src maintains electron transport whereas inactivation leads to impaired electron transport which promotes increased ROS release. The ROS release continues to activate upstream MAPK leading to JNK activation in a self-sustaining loop which accounts for JNK activation being sustained. In APAP toxicity, the amplified mitochondrial ROS from damaged mitochondria due to this loop promotes mitochondrial permeability pore (MPT) opening and necrosis, whereas in TNF-induced apoptosis the sustained JNK activation is known to lead to enhanced activity of pro-apoptotic Bcl proteins and impairment of anti-apoptotic Bcl proteins; the result is mitochondrial outer membrane permeablization (MOMP) which permits release of cytochrome c and other mitochondrial proteins, followed by caspase activation, and apoptosis. The key feature is that the Sab-dependent effect of P-JNK on mitochondria via an intramitochondrial signaling pathway is the mechanism for sustained activation of P-JNK in the cytoplasm which is necessary for cell death.

Automatic matches of the figure's words to Homo sapiens gene names (unchecked): SRC, TNF, DOK4
Automatic matches of the figure's words to Mus musculus gene names (unchecked): Om, Src, Bc1, Tnf, Dok4
